Target: CHKA
Organism: Homo sapiens
Identifier: P35790
Protein name: Choline kinase alpha

Regulation collected from pathway and interaction resources:
SRC (Proto-oncogene tyrosine-protein kinase Src) activates CHKA [PhosphoSite, SIGNOR, Sparser, iPTMnet; PMID 21822308, 31745227]
KAT5 (Histone acetyltransferase KAT5) activates CHKA [SIGNOR; PMID 34929314]
PRKAA1+PRKAA2+PRKAB1+PRKAB2+PRKAG1+PRKAG2+PRKAG3 complex activates CHKA [SIGNOR; PMID 34929314]
PRKAG2 (5'-AMP-activated protein kinase subunit gamma-2) acts on CHKA [SIGNOR; PMID 34929314]
Signalling regulators without a cited paper, each acts on CHKA: KIT [PhosphoPoint]
TP53 (Cellular tumor antigen p53) induces transcription of CHKA [ExTRI, NTNU.Curated; PMID 10094833, 9501176]
Transcription factors without a cited paper, each regulates transcription of CHKA: E2F1 [PAZAR, RegNetwork, TRED, DoRothEA confidence A]
Small molecules without a cited paper, each acts on CHKA: 5743 [CancerDrugsDB]
Phosphorylation at Tyr197 by SRC [PhosphoSite, SIGNOR; PMID 21822308]
Acetylation at Lys247 by KAT5 [SIGNOR; PMID 34929314]
Phosphorylation at Ser279 by PRKAG2 [SIGNOR; PMID 34929314]; PRKAG1 [SIGNOR; PMID 34929314]; PRKAG3 [SIGNOR; PMID 34929314]; PRKAA1 [SIGNOR; PMID 34929314]; PRKAB1 [SIGNOR; PMID 34929314]; PRKAB2 [SIGNOR; PMID 34929314]; PRKAA2 [SIGNOR; PMID 34929314]
Phosphorylation at Tyr333 by SRC [PhosphoSite, SIGNOR, Sparser; PMID 21822308, 31745227]
Binding partners, no direction known: ANKRD6 [Cui2007, Wang]

Intercellular roles and location: intracellular